Pathway: glycerophospholipid metabolism
Organism: Blochmanniella pennsylvanica (strain BPEN)

Class: Membrane lipid metabolism

Member: Glycerol-3-phosphate dehydrogenase [NAD(P)+], gene gpsA (BPEN_626), UniProt Q491Y0, EC 1.1.1.94
  dihydroxyacetone phosphate + NADH + H(+) => sn-glycerol 3-phosphate + NAD(+) [RHEA:11092]
  dihydroxyacetone phosphate + NADPH + H(+) => sn-glycerol 3-phosphate + NADP(+) [RHEA:11096]
  Location: Cytoplasm
  Evidence for the pathway: by sequence model
